Curated chemical-gene interactions, Comparative Toxicogenomics Database
Organism: Mytilus galloprovincialis

Effects on cell and tissue processes:
- [Benzo(a)pyrene results in increased cellular pigment accumulation] which results in increased abundance of the compound, in Digestive System, Exocrine Glands (PMID 28651000)

Compound: Lipofuscin (MeSH D008062)
